# Complement and coagulation cascades
KEGG reference pathway map04610
Class: Organismal Systems > Immune system

The complement system is a proteolytic cascade in blood plasma and a mediator of innate immunity, a nonspecific defense mechanism against pathogens. There are three pathways of complement activation: the classical pathway, the lectin pathway, and the alternative pathway. All of these pathways generate a crucial enzymatic activity that, in turn, generates the effector molecules of complement. The main consequences of complement activation are the opsonization of pathogens, the recruitment of inflammatory and immunocompetent cells, and the direct killing of pathogens. Blood coagulation is another series of proenzyme-to-serine protease conversions, culminating the formation of thrombin, the enzyme responsible for the conversion of soluble fibrinogen to the insoluble fibrin clot. Protease-activated receptors, such as those activated by thrombin, are members of G protein-coupled receptors and function as a mediator of innate immunity. The kallikrein-kinin system is an endogenous metabolic cascade, triggering of which results in the release of vasoactive kinins (bradykinin-related peptides). Kinin peptides are implicated in many physiological and pathological processes including the regulation of blood pressure and sodium homeostasis, inflammatory processes, and the cardioprotective effects of preconditioning.

[Interactions and regulation]
- F7 activates Coagulation factor VIIa.
- C3 activates Complement C3(H2O).
- The complex of Complement C3(H2O) + CFD activates Complement C3(H2O)/Complement factor Bb.
- Complement C3(H2O)/Complement factor Bb activates C3.
- C3 activates Complement component 3b.
- SERPINC1/SERPINA5 inhibits Coagulation factor IXa.
- The complex of Coagulation factor IXa + Coagulation factor VIIIa activates F10.
- F10 activates Coagulation factor Xa.
- The complex of VWF + F8 activates Coagulation factor VIIIa.
- SERPINC1/SERPING1 inhibits Coagulation factor XIa, Coagulation factor XIIa and Plasma kallikrein.
- Coagulation factor XIIa activates F11 and KLKB1.
- F11 activates Coagulation factor XIa.
- Coagulation factor XIa activates F9.
- F9 activates Coagulation factor IXa.
- KLKB1 activates Plasma kallikrein.
- Plasma kallikrein activates F12, KNG and PLG.
- F12 activates Coagulation factor XIIa.
- KNG activates Bradykinin.
- Bradykinin activates BDKRB1/BDKRB2.
- PLG activates Plasmin.
- Plasmin activates C3 and C5.
- C3 activates C3a anaphylatoxin.
- C3a anaphylatoxin activates C3AR1.
- C5 activates Complement component 5b and C5a anaphylatoxin.
- C5a anaphylatoxin activates C5AR1.
- SERPING1 inhibits C1QA group (C1QA, C1QB, C1QG, C1R, C1S) and the complex of MBL + MASP1/MASP2.
- C1QA group activates C4 and C2.
- C4 activates Complement component 4b/Complement component 2a.
- Complement component 4b/Complement component 2a activates C3.
- C2 activates Complement component 4b/Complement component 2a.
- The complex of MBL + MASP1/MASP2 activates C4 and C2.
- CFD activates the complex of Complement C3(H2O) + CFB.
- TFPI inhibits Coagulation factor VIIa and Coagulation factor Xa.
- The complex of F3 + Coagulation factor VIIa activates F10.
- The complex of Coagulation factor Xa + Coagulation factor Va activates F2.
- F2 activates Thrombin.
- Thrombin activates FGA/FGB/FGG, F13A1/F13B, F2R, F2RL2/F2RL3, CPB2, C3 and C5.
- F13A1/F13B activates Coagulation factor XIIIa.
- CPB2 inhibits Plasmin.
- FGA/FGB/FGG activates Fibrin.
- F5 activates Coagulation factor Va.
- SERPINA5 inhibits APC.
- APC inhibits SERPINE1 group (SERPINE1, SERPINB2, SERPINA5, SERPINE2).
- APC activates F2R.
- SERPINE1 group inhibits PLAT and PLAU.
- PLAU activates PLG and PLAUR.
- PLAT activates PLG.
- The complex of Complement component 3b + CFD activates Complement component 3b/Complement factor Bb.
- Complement component 3b/Complement factor Bb activates C3.
- CFD activates the complex of Complement component 3b + CFB.
- CFHR1_2_3/CFHR4/CFHR5 inhibits CFH.
- SERPINC1/SERPINA5 inhibits Coagulation factor Xa.
- The complex of Thrombin + THBD + PROCR activates PROC.
- PROC activates APC.
- The complex of APC + PROS1 inhibits Coagulation factor Va and Coagulation factor VIIIa.
- A2M inhibits PLAU.
- SERPINA1/SERPING1 inhibits PLAU.
- The complex of C4BPA/C4BPB/CD46 + CFI activates Complement component 4b.
- Complement component 4b/Complement component 2a/Complement component 3b activates C5.
- Complement component 3b/Complement factor Bb activates C5.
- The complex of CFI + CFH/CR1/CD46 activates Complement component 3b.
- Complement component 3b activates VSIG4 and CR1.
- SERPINC1 group (SERPINC1, SERPINA5, SERPIND1, SERPINE2) inhibits Thrombin.
- A2M inhibits Thrombin.
- A2M inhibits Plasmin.
- SERPINF2 group (SERPINF2, SERPINA1, SERPINE2, SERPING1) inhibits Plasmin.
- CD59 inhibits Complement component 5b.
- The complex of CFI + CR1 activates Complement iC3b.
- Complement iC3b activates VSIG4, CR1, CR2, ITGAM/ITGB2 and ITGAX/ITGB2.
- Complement component 3d activates CR2.
- CLU inhibits Complement component 5b.
- VTN inhibits the complex of C6 group (C6, C7, C8A, C8B, C8G, C9) + Complement component 5b.

[Orthologs on the map]
- carboxypeptidase B2 (CPB2, K01300) [EC 3.4.17.20]: human CPB2
- coagulation factor II (thrombin) (F2, K01313) [EC 3.4.21.5]: human F2
- coagulation factor X (F10, K01314) [EC 3.4.21.6]: human F10
- plasminogen (PLG, K01315) [EC 3.4.21.7]: human PLG
- coagulation factor VII (F7, K01320) [EC 3.4.21.21]: human F7
- coagulation factor IX (Christmas factor) (F9, K01321) [EC 3.4.21.22]: human F9
- coagulation factor XI (F11, K01323) [EC 3.4.21.27]: human F11
- plasma kallikrein (KLKB1, K01324) [EC 3.4.21.34]: human KLKB1
- coagulation factor XII (Hageman factor) (F12, K01328) [EC 3.4.21.38]: human F12
- complement component 1, r subcomponent (C1R, K01330) [EC 3.4.21.41]: human C1R
- complement component 1, s subcomponent (C1S, K01331) [EC 3.4.21.42]: human C1S
- complement component 2 (C2, K01332) [EC 3.4.21.43]: human C2
- complement factor I (CFI, K01333) [EC 3.4.21.45]: human CFI
- complement factor D (CFD, K01334) [EC 3.4.21.46]: human CFD
- complement factor B (CFB, K01335) [EC 3.4.21.47]: human CFB
- tissue plasminogen activator (PLAT, K01343) [EC 3.4.21.68]: human PLAT
- protein C (activated) (PROC, K01344) [EC 3.4.21.69]: human PROC
- urokinase plasminogen activator (PLAU, K01348) [EC 3.4.21.73]: human PLAU
- kininogen (KNG, BK, K03898): human KNG1
- coagulation factor VIII (F8, K03899): human F8
- von Willebrand factor (VWF, K03900): human VWF
- coagulation factor III (tissue factor) (F3, CD142, K03901): human F3
- coagulation factor V (labile factor) (F5, K03902): human F5
- fibrinogen alpha chain (FGA, K03903): human FGA
- fibrinogen beta chain (FGB, K03904): human FGB
- fibrinogen gamma chain (FGG, K03905): human FGG
- coagulation factor XIII B polypeptide (F13B, K03906): human F13B
- thrombomodulin (THBD, CD141, K03907): human THBD
- protein S (PROS1, K03908): human PROS1
- tissue factor pathway inhibitor (TFPI, K03909): human TFPI
- alpha-2-macroglobulin (A2M, K03910): human A2M
- antithrombin III (SERPINC1, AT3, K03911): human SERPINC1
- heparin cofactor II (SERPIND1, HCF2, K03912): human SERPIND1
- protein C inhibitor (SERPINA5, PCI, K03913): human SERPINA5
- coagulation factor II (thrombin) receptor (F2R, PAR1, K03914): human F2R
- bradykinin receptor B1 (BDKRB1, K03915): human BDKRB1
- bradykinin receptor B2 (BDKRB2, K03916): human BDKRB2
- coagulation factor XIII A1 polypeptide (F13A1, K03917) [EC 2.3.2.13]: human F13A1
- plasminogen activator inhibitor 1 (SERPINE1, PAI1, K03982): human SERPINE1
- alpha-2-antiplasmin (SERPINF2, AAP, K03983): human SERPINF2
- alpha-1-antitrypsin (SERPINA1, AAT, K03984): human SERPINA1
- plasminogen activator, urokinase receptor (PLAUR, CD87, K03985): human PLAUR
- complement C1q subcomponent subunit A (C1QA, K03986): human C1QA
- complement C1q subcomponent subunit B (C1QB, K03987): human C1QB
- complement C1q subcomponent subunit C (C1QG, K03988): human C1QC
- complement component 4 (C4, K03989): human C4B_2, C4A_2, C4A, C4B
- complement component 3 (C3, K03990): human C3
- mannose-binding lectin (MBL, K03991): human MBL2
- mannan-binding lectin serine protease 1 (MASP1, K03992) [EC 3.4.21.-]: human MASP1
- mannan-binding lectin serine protease 2 (MASP2, K03993) [EC 3.4.21.104]: human MASP2
- complement component 5 (C5, K03994): human C5
- complement component 6 (C6, K03995): human C6
- complement component 7 (C7, K03996): human C7
- complement component 8 subunit alpha (C8A, K03997): human C8A
- complement component 8 subunit beta (C8B, K03998): human C8B
- complement component 8 subunit gamma (C8G, K03999): human C8G
- complement component 9 (C9, K04000): human C9
- C1 inhibitor (SERPING1, C1INH, K04001): human SERPING1
- complement component 4 binding protein alpha (C4BPA, K04002): human C4BPA
- complement component 4 binding protein beta (C4BPB, K04003): human C4BPB
- complement factor H (CFH, HF1, K04004): human CFH
- decay accelerating factor (DAF, CD55, K04006): human CD55
- membrane cofactor protein (CD46, MCP, K04007): human CD46
- CD59 antigen (CD59, K04008): human CD59
- C3a anaphylatoxin chemotactic receptor (C3AR1, K04009): human C3AR1
- C5a anaphylatoxin chemotactic receptor 1 (C5AR1, CD88, K04010): human C5AR1
- complement component (3b/4b) receptor 1 (CR1, CD35, K04011): human CR1, CR1L
- complement receptor type 2 (CR2, CD21, K04012): human CR2
- coagulation factor II (thrombin) receptor-like 2 (F2RL2, PAR3, K04235): human F2RL2
- coagulation factor II (thrombin) receptor-like 3 (F2RL3, PAR4, K04236): human F2RL3
- vitronectin (VTN, K06251): human VTN
- integrin alpha M (ITGAM, CD11b, K06461): human ITGAM
- integrin alpha X (ITGAX, CD11c, K06462): human ITGAX
- integrin beta 2 (ITGB2, CD18, K06464): human ITGB2
- protein C receptor, endothelial (EPCR) (PROCR, CD201, K06557): human PROCR
- glia-derived nexin (SERPINE2, K16643): human SERPINE2
- clusterin (CLU, K17252): human CLU
- plasminogen activator inhibitor 2 (SERPINB2, PAI2, K19821): human SERPINB2
- V-set and immunoglobulin domain-containing protein 4 (VSIG4, CRIg, K19822): human VSIG4
- complement factor H-related protein 1/2/3 (CFHR1_2_3, K23815): human CFHR3, CFHR1, CFHR2
- complement factor H-related protein 4 (CFHR4, K23816): human CFHR4
- complement factor H-related protein 5 (CFHR5, K23817): human CFHR5
- androgen-dependent TFPI-regulating protein (ADTRP, AIG1L, K29010): human ADTRP

[Compounds]
- Fibrin (C00290)
- Bradykinin (C00306)
- Plasmin (C00471)
- Thrombin (C00752)
- Coagulation factor Xa (C01065)
- Plasma kallikrein (C01715)
- C3a anaphylatoxin (C02002)
- Coagulation factor IXa (C03259)
- Coagulation factor XIa (C03262)
- Coagulation factor VIIa (C03378)
- Coagulation factor XIIa (C03379)
- Coagulation factor Va (C03780)
- Coagulation factor VIIIa (C04001)
- C5a anaphylatoxin (C16510)
- Complement component 2a (C22531)
- Complement component 2b (C22532)
- Complement component 3b (C22533)
- Complement component 3f (C22534)
- Complement iC3b (C22535)
- Complement component 3dg (C22536)
- Complement component 3c (C22537)
- Complement component 3d (C22538)
- Complement C3(H2O) (C22539)
- Complement factor Bb (C22540)
- Complement component 4a (C22541)
- Complement component 4b (C22542)
- Complement component 4c (C22543)
- Complement component 4d (C22544)
- Complement component 5b (C22545)
- Coagulation factor XIIIa (C22546)
- APC (C22547)

[Network elements (human)]
- Classical pathway of complement cascade, C4/C2 to C3 convertase formation (N01487)
- Classical/Lectin pathway of complement cascade, C5 convertase formation (N01489)
- Common pathway of complement cascade, MAC formation (N01490)
- Lectin pathway of complement cascade, C4/C2 to C3 convertase formation (N01491)
- Alternative pathway of complement cascade, C3 convertase formation (N01493)
- Alternative pathway of complement cascade, C3/5 convertase formation (N01494)
- Classical/Lectin pathway of complement cascade, C4b breakdown (N01495)
- Alternative pathway of complement cascade, C3b breakdown (N01496)
- Extrinsic pathway of coagulation cascade, F7 activation (N01503)
- Regulation of complement cascade, CFHR (N01504)
- Regulation of complement cascade, MAC inhibition (N01505)
- Intrinsic pathway of coagulation cascade, F12 activation (N01506)
- Intrinsic pathway of coagulation cascade, F11 activation (N01507)
- Intrinsic pathway of coagulation cascade, F9 activation (N01508)
- Intrinsic pathway of coagulation cascade, F8 activation (N01509)
- Common pathway of coagulation cascade, F10 activation (N01510)
- Common pathway of coagulation cascade, F5 activation (N01511)
- Common pathway of coagulation cascade, prothrombin activation (N01512)
- Common pathway of coagulation cascade, fibrinogen to fibrin (N01513)
- Common pathway of coagulation cascade, F13 activation (N01514)
- Regulation of coagulation cascade, protein C system (N01515)
- Kallikrein-kinin system, prekallikrein activation (N01516)
- Kallikrein-kinin system, HMWK to bradykinin (N01517)
- Fibrinolytic system (N01518)
- Regulation of coagulation cascade, AT3 (N01519)
- Regulation of fibrinolytic system, C1INH (N01520)
- Regulation of coagulation cascade, HCF2 (N01521)
- Regulation of fibrinolytic system, AAP (N01522)
- Regulation of fibrinolytic system, AAT (N01523)
- Regulation of fibrinolytic system, PAI (N01524)

[Related pathways]
- Platelet activation (map04611)
- B cell receptor signaling pathway (map04662)
- Inflammatory mediator regulation of TRP channels (map04750)

[References]
- Bajic G et al. Complement activation, regulation, and molecular basis for complement-related diseases. EMBO J 34:2735-57 (2015) doi:10.15252/embj.201591881
- Mathern DR and Heeger PS. Molecules Great and Small: The Complement System. Clin J Am Soc Nephrol 10:1636-50 (2015) doi:10.2215/CJN.06230614
- Merle NS et al. Complement System Part I - Molecular Mechanisms of Activation and Regulation. Front Immunol 6:262 (2015) doi:10.3389/fimmu.2015.00262
- Oikonomopoulou K et al. Interactions between coagulation and complement--their role in inflammation. Semin Immunopathol 34:151-65 (2012) doi:10.1007/s00281-011-0280-x
- Kurosawa S and Stearns-Kurosawa DJ. Complement, thrombotic microangiopathy and disseminated intravascular coagulation. J Intensive Care 2:65 (2014) doi:10.1186/s40560-014-0061-4
- Hillmeister P and Persson PB. The Kallikrein-Kinin system. Acta Physiol (Oxf) 206:215-9 (2012) doi:10.1111/apha.12007
- Rau JC et al. Serpins in thrombosis, hemostasis and fibrinolysis. J Thromb Haemost 5 Suppl 1:102-15 (2007) doi:10.1111/j.1538-7836.2007.02516.x
- Crooks MG and Hart SP. Coagulation and anticoagulation in idiopathic pulmonary fibrosis. Eur Respir Rev 24:392-9 (2015) doi:10.1183/16000617.00008414
- Christiaans SC et al. Protein C and acute inflammation: a clinical and biological perspective. Am J Physiol Lung Cell Mol Physiol 305:L455-66 (2013) doi:10.1152/ajplung.00093.2013
- Alberelli MA and De Candia E. Functional role of protease activated receptors in vascular biology. Vascul Pharmacol 62:72-81 (2014) doi:10.1016/j.vph.2014.06.001
- Smith HW and Marshall CJ. Regulation of cell signalling by uPAR. Nat Rev Mol Cell Biol 11:23-36 (2010) doi:10.1038/nrm2821
- Ricklin D and Lambris JD. Complement in immune and inflammatory disorders: pathophysiological mechanisms. J Immunol 190:3831-8 (2013) doi:10.4049/jimmunol.1203487
- Ricklin D and Lambris JD. Complement in immune and inflammatory disorders: therapeutic interventions. J Immunol 190:3839-47 (2013) doi:10.4049/jimmunol.1203200
- Loof TG et al. The role of coagulation/fibrinolysis during Streptococcus pyogenes infection. Front Cell Infect Microbiol 4:128 (2014) doi:10.3389/fcimb.2014.00128
- Jozsi M et al. Factor H-related proteins determine complement-activating surfaces. Trends Immunol 36:374-84 (2015) doi:10.1016/j.it.2015.04.008
- PubMed ids linked to this entry: 17635716, 20027185, 21811895, 23110467, 23564577, 23564578, 23911436, 24924409, 25309880, 25568220, 25705421, 25979655, 26082779, 26324800, 26489954
